Distinct TLR signaling in the salamander response to tissue damage
Distinct TLR signaling in the salamander response to tissue damage. Ryan J Debuque, et al. Dev Dyn. ;251(6):988-1003. PMC8484370, F3

The predicted intracellular TLR signalling reference network to be tested in salamanders. Antigens from Bacteria, yeast or virally infected cells are predicted to activate specific TLR dimeric receptors that signal through several distinct pathways converging on pro-inflammatory or Type I interferon cytokine responses. The API transcription factor-dependent pathway predicted to signal through p38-MAPK and p-ERK (tested in this study) is highlighted in yellow. Small molecule inhibitors used are shown in red: ST= MyD88 pharmacological inhibitor ST2825. SB= P38 MAPK (SB203850) inhibitor.

Text mining of the figure suggests these Homo sapiens genes: TLR3, TRAF3, TBK1, IRF3, IRF7, TLR2, MYD88, TLR6, TAB2, TAB3, IRAK1, IRAK4, TRAF6, TLR1, TLR5, TLR7, ATF2, TLR9
